Automatic matches of the figure's words to Homo sapiens gene names (unchecked): MAPK10, MAPK8, MAPK9, CASP9, CASP5, FAS, CASP7, CASP4, CASP8, CASP2, CASP3, CASP6, CASP10, CASP12, CAV1, CASP14, CASP1

Caption: Schemata of proposed pathways. Autophagy promotes cell survival after hyperoxia via interacting with Fas-mediated apoptosis pathways. Hyperoxia induces LC3B expression, a key initiator of autophagy. In this study, we describe dynamic interactions between LC3B and the apoptotic regulator Fas. Forced expression of LC3B was found to diminish apoptotic pathway initiation by the Fas-dependent death-inducing signaling complex. The interactions of LC3B and Fas are dependent on caveolin-1 and its phosphorylation state at Y-14. The balance between LC3B/cav-1/Fas complex determines the fate of the cell.
Paper: Hyperoxia-Induced LC3B Interacts with the Fas Apoptotic Pathway in Epithelial Cell Death. Akihiko Tanaka, et al. Am J Respir Cell Mol Biol. 2012 Apr;46(4):507-514. PMC3359946, Figure 7
Pathway figure: Schemata of proposed pathways
